Curated chemical-gene interactions, Comparative Toxicogenomics Database
Organism: Eisenia fetida

The compound results in increased activity of protein:
- CAT (PMID 22341400)

The compound results in decreased expression of mRNA:
- TCTP (PMID 18096229)

The compound results in increased expression of mRNA:
- TPT1 (PMID 22341400)

Interactions in context:
- the compound promotes the reaction [CAT protein results in increased metabolism of Hydrogen Peroxide] (PMID 22341400)

Compound: phenanthrene (MeSH C031181)
